Organism: Homo sapiens

Regulation collected from pathway and interaction resources:
- Binding partners, no direction known: TMEM106C [HINT, HuRI, IntAct; PMID 33961781, 32296183]

Intercellular roles and location: cell surface, intracellular, plasma membrane, transmembrane, transmembrane predicted

Target: TMEM106A
Identifier: Q96A25
Protein name: Transmembrane protein 106A